A biochemical reaction

Equation
DIMBOA-glucoside + H2O <=> DIMBOA + D-Glucose

Compounds
* H2O (C00001, H2O)
* D-Glucose (C00031, C6H12O6)
* DIMBOA (C04720, C9H9NO5)
* DIMBOA-glucoside (C04831, C15H19NO10)

Substrate-product pairs
* DIMBOA / DIMBOA-glucoside (RC00049)

Name of this reaction: (2R)-4-hydroxy-7-methoxy-3-oxo-3,4-dihydro-2H-1,4-benzoxazin-2-yl beta-D-glucopyranoside beta-D-glucosidase
KEGG reaction R12208

Enzymes
* 4-hydroxy-7-methoxy-3-oxo-3,4-dihydro-2H-1,4-benzoxazin-2-yl glucoside beta-D-glucosidase (EC 3.2.1.182)
